Caption: The artificial biosynthetic pathway of enfumafungin reconstructed in A. oryzae
Paper: Engineered Fusion Enzyme‐Mediated Non‐Consecutive Cyclization‐Glycosylation Enables Heterologous Synthesis of Antifungal Enfumafungin. Yaohui Gao, et al. Adv Sci (Weinh). 2025 Nov;12(44). PMC12667498, F6
Pathway figure: Artificial biosynthetic pathway of enfumafungin reconstructed in A
